BioModels BIOMD0000000394: Sivakumar2011 - EGF Receptor Signaling Pathway

Organism: Mammalia
Publication: PMID 21978399
Annotated as: GO:0007173

Sivakumar2011 - EGF Receptor Signaling Pathway
EGFR belongs to the human epidermal receptor (HER) family of receptor tyrosine kinases, which consists of four closely related receptors (EGFR (HER1, erbB1), HER2 (neu, erbB2), HER3 (erbB3), and HER4 (erbB4)) that mediate cellular signaling pathways involved in growth and proliferation in response to the binding of a variety of growth factor ligands. There are currently six known endogenous ligands for EGFR: EGF, transforming growth factor- (TGF-), amphiregulin, betacellulin, heparin-binding EGF (HB-EGF), and epiregulin.Upon ligand binding, the EGFR forms homo- or heterodimeric complexes (usually with HER2), which leads to activation of the receptor tyrosine kinase, via autophosphorylation.
References:
The EGF receptor family--multiple roles in proliferation, differentiation, and neoplasia with an emphasis on HER4.
An open-and-shut case? Recent insights into the activation of EGF/ErbB receptors.
EGF receptor signaling: putting a new spin on eye development.
Epidermal growth factor receptor: a promising target in solid tumours.
This model is described in the article:
A systems biology approach to model neural stem cell regulation by notch, shh, wnt, and EGF signaling pathways.
Sivakumar KC, Dhanesh SB, Shobana S, James J, Mundayoor S.
Omics: a Journal of Integrative Biology. 2011; 15(10):729-737
Abstract:
The Notch, Sonic Hedgehog (Shh), Wnt, and EGF pathways have long been known to influence cell fate specification in the developing nervous system. Here we attempted to evaluate the contemporary knowledge about neural stem cell differentiation promoted by various drug-based regulations through a systems biology approach. Our model showed the phenomenon of DAPT-mediated antagonism of Enhancer of split [E(spl)] genes and enhancement of Shh target genes by a SAG agonist that were effectively demonstrated computationally and were consistent with experimental studies. However, in the case of model simulation of Wnt and EGF pathways, the model network did not supply any concurrent results with experimental data despite the fact that drugs were added at the appropriate positions. This paves insight into the potential of crosstalks between pathways considered in our study. Therefore, we manually developed a map of signaling crosstalk, which included the species connected by representatives from Notch, Shh, Wnt, and EGF pathways and highlighted the regulation of a single target gene, Hes-1, based on drug-induced simulations. These simulations provided results that matched with experimental studies. Therefore, these signaling crosstalk models complement as a tool toward the discovery of novel regulatory processes involved in neural stem cell maintenance, proliferation, and differentiation during mammalian central nervous system development. To our knowledge, this is the first report of a simple crosstalk map that highlights the differential regulation of neural stem cell differentiation and underscores the flow of positive and negative regulatory signals modulated by drugs.

Compartments: default (size 1); Cytosol (size 1)

Species
- Akt [Cytosol]: symbol s21; protein; initial 5; UniProt P31749 AKT1. Long Name: Thymoma viral proto-oncogene Synonym: PKB,RAC protein kinase,protein kinase B Accession: P00551
- Akt (phosphorylated) [Cytosol]: symbol s22; protein; initial 0; UniProt P31749 AKT1. Long Name: Thymoma viral proto-oncogene Synonym: PKB,RAC protein kinase,protein kinase B Accession: P00551
- MEK1_minus_2 [Cytosol]: symbol s25; protein; initial 5; UniProt Q02750 MAP2K1. Long Name: MAP/ERK kinase Synonym: Dual specificity mitogen-activated protein kinase kinase Accession: P00559
- MEK1_minus_2 (phosphorylated, phosphorylated) [Cytosol]: symbol s26; protein; initial 0; UniProt Q02750 MAP2K1. Long Name: MAP/ERK kinase Synonym: Dual specificity mitogen-activated protein kinase kinase Accession: P00559
- ERK1_minus_2 [Cytosol]: symbol s27; protein; initial 5; GO:0004707. Long Name: Extracellular signal-regulated kinase Synonym: MAPK,Mitogen-activated protein kinase,pp42/44 Accession: P00543
- ERK1_minus_2 (phosphorylated, phosphorylated) [Cytosol]: symbol s28; protein; initial 0; GO:0004707. Long Name: Extracellular signal-regulated kinase Synonym: MAPK,Mitogen-activated protein kinase,pp42/44 Accession: P00543
- RKIP [Cytosol]: symbol s29; protein; initial 5; UniProt P30086 PEBP1. Long Name: Raf-1 kinase inhibitor protein Synonym: Hippocampal cholinergic stimulatory peptide precursor,PEBP,Phosphatidylethanolamine-binding protein,Terminal flower 1,neuropolypeptide h3,prostastic binding protein Accession: P00548
- RKIP (phosphorylated) [Cytosol]: symbol s30; protein; initial 0; UniProt P30086 PEBP1. Long Name: Raf-1 kinase inhibitor protein Synonym: Hippocampal cholinergic stimulatory peptide precursor,PEBP,Phosphatidylethanolamine-binding protein,Terminal flower 1,neuropolypeptide h3,prostastic binding protein Accession: P00548
- PP2A: symbol s31; protein; in Cytosol; initial 5; UniProt P62714 PPP2CB. Long Name: protein phosphatase 2A Synonym: Serine/threonine protein phosphatase 2A Accession: P00547
- 14_minus_3_minus_3: symbol s33; protein; in Cytosol; initial 5; UniProt P61981 YWHAG. Long Name: 14-3-3 Synonym: PAR-5,Stratifin,protein kinase C inhibitor protein-1 (KCIP-1) Accession: P00539
- Mitogenesis_br_Differentiation: symbol s34; phenotype; in Cytosol; initial 1. Long Name: Mitogenesis Differentiation Synonym: Synonym not specified Accession: U02228
- Raf_minus_1 (phosphorylated) [Cytosol]: symbol s23; protein; initial 5; UniProt P04049 RAF1. Long Name: RAF proto-oncogene serine/threonine-protein kinase Synonym: C-Raf,MAP kinase kinase kinase,Raf-1 Accession: P00560
- Raf_minus_1 (phosphorylated, phosphorylated, phosphorylated) [Cytosol]: symbol s24; protein; initial 0; UniProt P04049 RAF1. Long Name: RAF proto-oncogene serine/threonine-protein kinase Synonym: C-Raf,MAP kinase kinase kinase,Raf-1 Accession: P00560
- EGF: symbol s3; protein; in default; initial 5; UniProt P01133 EGF. Long Name: Epidermal growth factor Synonym: gurken,transforming growth factor alpha Accession: P00549
- EGFR [Cytosol]: symbol s123; protein; initial 5; UniProt Q504U8. Long Name: EGFR Synonym: Gurken receptor, Erb, Neu, neuregulin Accession: P00542
- Ras: symbol s124; protein; in Cytosol; initial 5; UniProt P08646 Ras85D. Long Name: Ras Synonym: Synonym not specified Accession: P00552
- GDP: symbol s125; simple molecule; in Cytosol; initial 0.5; CHEBI:17552. Long Name: GDP Synonym: Synonym not specified Accession: S01652
- GTP: symbol s126; simple molecule; in Cytosol; initial 0; CHEBI:15996. Long Name: GTP Synonym: Synonym not specified Accession: S01653
- PKC: symbol s127; protein; in Cytosol; initial 2; UniProt P17252 PRKCA. Long Name: PKC Synonym: Synonym not specified Accession: P00565
- EGFR (phosphorylated, phosphorylated, phosphorylated, phosphorylated) [Cytosol]: symbol s129; protein; initial 0; UniProt Q504U8. Long Name: EGFR Synonym: Gurken receptor, Erb, Neu, neuregulin Accession: P00542
- erlotinib: symbol s142; drug; in default; initial 0.5; CHEBI:114785
- Complex_br_(EGFR/../_br_GAP): symbol s144; complex; in Cytosol; initial 0; GO:0043234
- Complex(Grb2/../PLC): symbol s147; complex; in Cytosol; initial 5; GO:0043234

Reactions
1. r8: Raf_minus_1 (phosphorylated) [Cytosol] <=> Raf_minus_1 (phosphorylated, phosphorylated, phosphorylated) [Cytosol] (active)
   inhibitors: Akt (phosphorylated) [Cytosol], RKIP [Cytosol], 14_minus_3_minus_3
   catalysts: Ras, PP2A
   rate = kI_r8_s22 / (kI_r8_s22 + s22) * kI_r8_s29 / (kI_r8_s29 + s29) * kI_r8_s33 / (kI_r8_s33 + s33) * (s124 * (kcatp_r8_s124 / kM_r8_s124_s23 * s23 - kcatn_r8_s124 / kM_r8_s124_s24 * s24) / (1 + s23 / kM_r8_s124_s23 + s24 / kM_r8_s124_s24) + s31 * (kcatp_r8_s31 / kM_r8_s31_s23 * s23 - kcatn_r8_s31 / kM_r8_s31_s24 * s24) / (1 + s23 / kM_r8_s31_s23 + s24 / kM_r8_s31_s24))
   kinetics of unireactant enzymes
2. r9: MEK1_minus_2 [Cytosol] <=> MEK1_minus_2 (phosphorylated, phosphorylated) [Cytosol] (active)
   catalyst: Raf_minus_1 (phosphorylated, phosphorylated, phosphorylated) [Cytosol]
   rate = s24 * (kcatp_r9 / kM_r9_s25 * s25 - kcatn_r9 / kM_r9_s26 * s26) / (1 + s25 / kM_r9_s25 + s26 / kM_r9_s26)
   kinetics of non-modulated unireactant enzymes
3. r11: RKIP [Cytosol] (active) <=> RKIP (phosphorylated) [Cytosol]
   catalyst: PKC
   rate = s127 * (kcatp_r11 / kM_r11_s29 * s29 - kcatn_r11 / kM_r11_s30 * s30) / (1 + s29 / kM_r11_s29 + s30 / kM_r11_s30)
   kinetics of non-modulated unireactant enzymes
4. r14: ERK1_minus_2 [Cytosol] <=> ERK1_minus_2 (phosphorylated, phosphorylated) [Cytosol] (active)
   catalyst: MEK1_minus_2 (phosphorylated, phosphorylated) [Cytosol]
   rate = s26 * (kcatp_r14 / kM_r14_s27 * s27 - kcatn_r14 / kM_r14_s28 * s28) / (1 + s27 / kM_r14_s27 + s28 / kM_r14_s28)
   kinetics of non-modulated unireactant enzymes
5. r15: ERK1_minus_2 (phosphorylated, phosphorylated) [Cytosol] (active) <=> Mitogenesis_br_Differentiation
   rate = kass_r15 * s28 - kdiss_r15 * s34
   mass action rate law for first order forward, first order reverse, reversible reactions, continuous scheme
6. r17: 2 EGFR [Cytosol] <=> EGFR (phosphorylated, phosphorylated, phosphorylated, phosphorylated) [Cytosol] (active)
   catalyst: EGF
   rate = s3 * (kass_r17_s3 * s123^2 - kdiss_r17_s3 * s129)
   reversible rapid-equilibrium random order ternary-complex mechanism with one product
7. r6: PKC <=> PKC (active)
   catalyst: Complex_br_(EGFR/../_br_GAP)
   rate = s144 * (kass_r6_s144 * s127 - kdiss_r6_s144 * s127)
   kinetics of non-modulated unireactant enzymes
8. r7: Akt [Cytosol] <=> Akt (phosphorylated) [Cytosol] (active)
   catalyst: Complex_br_(EGFR/../_br_GAP)
   rate = s144 * (kass_r7_s144 * s21 - kdiss_r7_s144 * s22)
   kinetics of non-modulated unireactant enzymes
9. r4: Ras + GDP <=> Ras (active) + GTP
   modifier: Complex_br_(EGFR/../_br_GAP) (raises the rate)
   rate = s144 * (kass_r4_s144 * s124 * s125 - kdiss_r4_s144 * s124 * s126)
   reversible rapid-equilibrium random order ternary-complex mechanism with two products
10. re11 (heterodimer association): EGFR (phosphorylated, phosphorylated, phosphorylated, phosphorylated) [Cytosol] (active) + Complex(Grb2/../PLC) => Complex_br_(EGFR/../_br_GAP)
   inhibitor: erlotinib
   rate = kI_re11_s142 / (kI_re11_s142 + s142) * Vp_re11 * s129 * s147 / (ki_re11_s129 * kM_re11_s147 + kM_re11_s147 * s129 + kM_re11_s129 * s147 + s129 * s147)
   mass action rate law for second order irreversible reactions, two reactants, continuous scheme

Parameters
kcatp_r8_s124 = 0.511; kM_r8_s124_s23 = 0.47; kcatn_r8_s124 = 1.083; kM_r8_s124_s24 = 0.786; kcatp_r8_s31 = 0.727; kM_r8_s31_s23 = 0.614; kcatn_r8_s31 = 0.636; kM_r8_s31_s24 = 1.367; kI_r8_s22 = 0.583; kI_r8_s29 = 1.219; kI_r8_s33 = 0.293; kcatp_r9 = 2
kM_r9_s25 = 0.626; kcatn_r9 = 0.693; kM_r9_s26 = 0.463; kcatp_r11 = 0.787; kM_r11_s29 = 1.459; kcatn_r11 = 0.566; kM_r11_s30 = 1.021; kcatp_r14 = 0.558; kM_r14_s27 = 0.038; kcatn_r14 = 0.725; kM_r14_s28 = 1.65; kass_r15 = 2
kdiss_r15 = 0.074; kass_r17_s3 = 0.73; kdiss_r17_s3 = 1.13; kI_re11_s142 = 1; kass_r6_s144 = 1; kdiss_r6_s144 = 1; kass_r7_s144 = 1; kdiss_r7_s144 = 1; kass_r4_s144 = 1; kdiss_r4_s144 = 1; Vp_re11 = 1; kM_re11_s129 = 1
kM_re11_s147 = 1; ki_re11_s129 = 1